Curated chemical-gene interactions, Comparative Toxicogenomics Database
Organism: Rattus norvegicus

Effects on cell and tissue processes:
- the compound inhibits the reaction [Rotenone results in increased neuron death], in Mesencephalon, Cells, Cultured (PMID 20038714)

Compound: Quinolones (MeSH D015363)
